MNXR160700: reaction in the MetaNetX namespace

Reaction: 500 Phospholipid c = 274 1,2-dihexadecanoyl-sn-glycero-3-phosphoethanolamine + 60 2-hexadecanoyl-sn-glycero-3-phosphoethanolamine + 151 dipalmitoyl phosphatidylglycerol + 84 Cardiolipin (tetrahexadecanoyl, n-C16:0)
Not balanced or not checked.
Compounds:
- Phospholipid c (MNXM1093981; biggM:phospholipid)
- 1,2-dihexadecanoyl-sn-glycero-3-phosphoethanolamine (MNXM32178; chebi:73005), C37H74NO8P, charge 0, SMILES CCCCCCCCCCCCCCCC(=O)OC[C@H](COP(=O)([O-])OCC[NH3+])OC(=O)CCCCCCCCCCCCCCC
- 2-hexadecanoyl-sn-glycero-3-phosphoethanolamine (MNXM34810; chebi:131743), C21H44NO7P, charge 0, SMILES CCCCCCCCCCCCCCCC(=O)O[C@H](CO)COP(=O)(O)OCCN
- dipalmitoyl phosphatidylglycerol (MNXM734041; chebi:60724), C38H75O10P, charge 0, SMILES CCCCCCCCCCCCCCCC(=O)OCC(COP(=O)(O)OCC(O)CO)OC(=O)CCCCCCCCCCCCCCC
- Cardiolipin (tetrahexadecanoyl, n-C16:0) (MNXM736425; biggM:clpn160), C73H140O17P2, charge -2, SMILES CCCCCCCCCCCCCCCC(=O)OCC(COP(=O)([O-])OCC(O)COP(=O)([O-])OCC(COC(=O)CCCCCCCCCCCCCCC)OC(=O)CCCCCCCCCCCCCCC)OC(=O)CCCCCCCCCCCCCCC

The same reaction in each source database:
- BiGG PHOSPHOLIPID: Phospholipid c = 0.12 2-Acyl-sn-glycero-3-phosphoethanolamine (n-C16:0) + 0.548 Phosphatidylethanolamine (dihexadecanoyl, n-C16:0) + 0.302 Phosphatidylglycerol (dihexadecanoyl, n-C16:0) + 0.168 Cardiolipin (tetrahexadecanoyl, n-C16:0)
